Dimethylallyl diphosphate biosynthesis in Saccharophagus degradans (strain 2-40 / ATCC 43961 / DSM 17024)

Class: Isoprenoid biosynthesis

Sub-pathway: dimethylallyl diphosphate from (2E)-4-hydroxy-3-methylbutenyl diphosphate
Step 1 of 1: 4-hydroxy-3-methylbut-2-enyl diphosphate reductase, gene ispH (Sde_2563), UniProt Q21HK6, EC 1.17.7.4
  isopentenyl diphosphate + 2 oxidized [2Fe-2S]-[ferredoxin] + H2O = (2E)-4-hydroxy-3-methylbut-2-enyl diphosphate + 2 reduced [2Fe-2S]-[ferredoxin] + 2 H(+) [RHEA:24488]
  dimethylallyl diphosphate + 2 oxidized [2Fe-2S]-[ferredoxin] + H2O = (2E)-4-hydroxy-3-methylbut-2-enyl diphosphate + 2 reduced [2Fe-2S]-[ferredoxin] + 2 H(+) [RHEA:24825]
  Cofactors: [4Fe-4S] cluster
  Evidence for the pathway: by sequence model
